Spta1 (MGI:MGI:98385)
Organism: Mus musculus
Type: Gene Ontology causal activity model

Annotated activities:
- Spta1 acts causally upstream of or within positive regulation of protein binding [PMID 20585040]
- Spta1 acts causally upstream of or within plasma membrane organization [PMID 6841965]
- Spta1 acts causally upstream of or within hemopoiesis (results in development of bone marrow) [PMID 7059672]
- Spta1 acts causally upstream of or within lymphocyte homeostasis [PMID 1934076]
- Spta1 acts causally upstream of or within porphyrin-containing compound biosynthetic process [PMID 658175]
- Spta1 acts causally upstream of or within hemopoiesis (results in development of spleen) [PMID 7059672]
- Spta1 acts causally upstream of or within hemopoiesis [PMID 6841965]
- Spta1 acts causally upstream of or within positive regulation of T cell proliferation [PMID 7684329]
- Spta1 acts causally upstream of or within actin cytoskeleton organization [PMID 8195289]
- Spta1 acts causally upstream of or within regulation of cell shape [PMID 8195289]
- Spta1 has protein binding; input Sptb [PMID 20585040]
Other statements:
- Spta1 (located in cortical cytoskeleton (part of erythrocyte)) [PMID 18723693]
- Spta1 (located in cuticular plate) [PMID 20016102]
- Spta1 (located in membrane (part of erythrocyte)) [PMID 18723693]
- Spta1 (located in spectrin-associated cytoskeleton (part of erythrocyte)) [PMID 6234993]
- Spta1 (located in spectrin-associated cytoskeleton) [PMID 6841965]
- Spta1 (part of spectrin (part of erythrocyte)) [PMID 6234993]
- Spta1 (part of spectrin) [PMID 11920196]